Candidate Homo sapiens genes, from OCR of the figure and alias matching: TBK1, IRF3, COX11, ACE2, TLR3, TLR7, TMPRSS2, FURIN, TLR8, MYD88, IRF7, MAVS, STAT3, ADAM17, NLRP3, LOX

Paper: PMC8452524
Pathway figure: Cytokine storm in the pathophysiology of COVID-19: Possible functional disturbances of miRNAs
